Organism: Porphyromonas gingivalis (strain ATCC BAA-308 / W83)

Member: Fructose-1,6-bisphosphatase class 3, gene fbp (PG_0793), UniProt Q7MW52, EC 3.1.3.11
  beta-D-fructose 1,6-bisphosphate + H2O = beta-D-fructose 6-phosphate + phosphate [RHEA:11064]
  Cofactors: Mn(2+)
  Evidence for the pathway: by sequence model
Member: Phosphoenolpyruvate carboxykinase (ATP), gene pckA (PG_1676), UniProt Q7MU78, EC 4.1.1.49
  oxaloacetate + ATP = phosphoenolpyruvate + ADP + CO2 [RHEA:18617]
  Cofactors: Mn(2+)
  Location: Cytoplasm
  Function: Involved in the gluconeogenesis. Catalyzes the conversion of oxaloacetate (OAA) to phosphoenolpyruvate (PEP) through direct phosphoryl transfer between the nucleoside triphosphate and OAA.
  Evidence for the pathway: by sequence model
Member: Glucose-6-phosphate isomerase, gene pgi (PG_1368), UniProt Q7MUV9, EC 5.3.1.9
  alpha-D-glucose 6-phosphate = beta-D-fructose 6-phosphate [RHEA:11816]
  Location: Cytoplasm
  Evidence for the pathway: by sequence model
Member: Triosephosphate isomerase, gene tpiA (PG_0623), UniProt Q7MWI7, EC 5.3.1.1
  D-glyceraldehyde 3-phosphate = dihydroxyacetone phosphate [RHEA:18585]
  Location: Cytoplasm
  Evidence for the pathway: by sequence model

Pathway: gluconeogenesis (carbohydrate biosynthesis) in Porphyromonas gingivalis (strain ATCC BAA-308 / W83).
